Relations of Homo sapiens TMEM242 in Comparative Toxicogenomics Database, through Pathway Commons
Pathway Commons computed the links between genes from records about chemicals. Many just mean that two genes share a chemical or a treatment in the cited papers.

TMEM242 has its expression controlled by INS [PMID 28628672]; NOG [PMID 27188386].
TMEM242 is affected by 3-isobutyl-1-methyl-7H-xanthine [PMID 28628672]; 4,4'-sulfonyldiphenol [PMID 28628672]; all-trans-retinoic acid [PMID 33167477]; benzo[a]pyrene [PMID 27901495]; cadmium atom [PMID 35301059]; cylindrospermopsin [PMID 24921660]; dexamethasone [PMID 28628672]; dicrotophos [PMID 28302478]; dorsomorphin [PMID 27188386]; doxorubicin [PMID 29803840]; ethyl methanesulfonate [PMID 23649840]; folic acid [PMID 21867686]; indometacin [PMID 28628672]; methyl methanesulfonate [PMID 23649840]; methylarsonous acid [PMID 24625837]; nickel atom [PMID 25583101]; ozone [PMID 28652203]; quercitrin [PMID 25193878]; sodium arsenite [PMID 29319823]; sunitinib [PMID 31533062]; valproic acid [PMID 23179753, 26272509, 27188386, 28001369].